Organism: Aliivibrio fischeri (strain ATCC 700601 / ES114) (Vibrio fischeri)

Sub-pathway: D-ribose 5-phosphate from beta-D-ribopyranose
Step 1 of 2: D-ribose pyranase, gene rbsD (VF_1444), UniProt Q5E4V7, EC 5.4.99.62
  beta-D-ribopyranose = beta-D-ribofuranose [RHEA:25432]
  Location: Cytoplasm
  Function: Catalyzes the interconversion of beta-pyran and beta-furan forms of D-ribose.
  Evidence for the pathway: by sequence model

Pathway: D-ribose degradation (carbohydrate metabolism) in Aliivibrio fischeri (strain ATCC 700601 / ES114) (Vibrio fischeri).
